Automatic matches of the figure's words to Homo sapiens gene names (unchecked): CD38, PTEN, TNF

Caption: Inhibiting T cell activity causes anti-PD-1/PD-L1 immunotherapy resistance. After PD-1 blockade, the secretion of cytokines, including TNF and IF-36, causes T cell gene alterations, which inhibits cytotoxicity, promotes TIM-3 and VISTA inhibitory checkpoint expression, up-regulates CD38, and promotes ATRA secretion and binding to adenosine receptor and adenosine inhibition of T cell activation. The deletion of PTEN in tumors activates the PI3K/AKT pathway through multiple routes, including phosphorylation of Akt and activation of S6K1, to promote PD-L1 expression and inhibit T cell activation
Paper: Predictive biomarkers and mechanisms underlying resistance to PD1/PD-L1 blockade cancer immunotherapy. Daixi Ren, et al. Mol Cancer. 2020;19:19. PMC6993488, F3
Pathway figure: Inhibiting T cell activity causes anti-PD-1/PD-L1 immunotherapy resistance
